A KEGG ortholog group

## Functional classification
KEGG Orthology (KO) > Not Included in Pathway or Brite > Unclassified: metabolism > Enzymes with EC numbers

Name of this ortholog: hopanoid C-2 methylase
KEGG ortholog K22705
Symbol: hpnP
EC: 2.1.1.-

## Cross-references
COG: COG1032

## References
Welander PV et al. Identification of a methylase required for 2-methylhopanoid production and implications for the interpretation of sedimentary hopanes. Proc Natl Acad Sci U S A 107:8537-42 (2010) PMID:20421508
